Illustration depicts the localization of the gene products by cellular compartmentalization and indicates the downregulated expression of NF-kappaB signaling pathway as an effect of vitamin E formulation treatment on heat killed C
Anti-Inflammatory Effects of Vitamin E in Response to Candida albicans. Silvana Barros, et al. Microorganisms. 2020 Jun;8(6):804. PMC7356105, F2

The illustration depicts the localization of the gene products by cellular compartmentalization and indicates the downregulated expression of NF-kappaB signaling pathway as an effect of vitamin E formulation treatment on heat killed C. albicans-stimulated fibroblasts with associated p-values. All gene products highlighted in green are significantly down-regulated.

Automatic matches of the figure's words to Homo sapiens gene names (unchecked): EGF, NGF, TGFA, LTA, TIRAP, TRAF2
